MNXR143371: Sink mclPHAg

Reaction: Medium-chain length Polyhydroxyalkanoate growing. (MNXM1841) [side 1] = Medium-chain length Polyhydroxyalkanoate growing. (MNXM1841) [side 2]
Mass and charge balanced. Transport between compartments.
Compounds:
- Medium-chain length Polyhydroxyalkanoate growing. (MNXM1841; biggM:mclPHAg)

The same reaction in each source database:
- BiGG SK_mclPHAg_c (Sink mclPHAg): Medium-chain length Polyhydroxyalkanoate growing. [model boundary] = Medium-chain length Polyhydroxyalkanoate growing. [cytosol]
